# C0-C2b:*-*:C2b+C2y-C2b+C1z; C2y-C1z:*-O2x:C0+C1z+C1z-C2b+C1z+C1z; O1a-O2x:*-C1z:C1z-C1z
KEGG reaction class RC01639 (atom-type changes at the reaction centre, the different atoms and the matched atoms)

Substrate-product pairs
- Neoxanthin / Violaxanthin
- 9'-cis-Neoxanthin / 9-cis-Violaxanthin

Reactions
- Violaxanthin <=> Neoxanthin (R06948)
- 9-cis-Violaxanthin <=> 9'-cis-Neoxanthin (R06951)

Pathways
- Carotenoid biosynthesis (rn00906)
- Metabolic pathways (rn01100)
- Biosynthesis of secondary metabolites (rn01110)

Orthologs
- neoxanthin synthase [EC:5.3.99.9] (K14594)
